MNXR122851: reaction in the MetaNetX namespace

Reaction: O-(S-3R-hydroxydodecanoylpantetheine-4'-phosphoryl)-L-serine residue = O-(S-2E-dodecenoylpantetheine-4'-phosphoryl)-L-serine residue + H2O
Mass and charge balanced.
Compounds:
- O-(S-3R-hydroxydodecanoylpantetheine-4'-phosphoryl)-L-serine residue (MNXM12844; chebi:78470), C26H47N3O10PS*2, charge -1, SMILES [*]N[C@@H](COP(=O)([O-])OCC(C)(C)[C@@H](O)C(=O)NCCC(=O)NCCSC(=O)C[C@H](O)CCCCCCCCC)C([*])=O
- O-(S-2E-dodecenoylpantetheine-4'-phosphoryl)-L-serine residue (MNXM728709; chebi:78472), C26H45N3O9PS*2, charge -1, SMILES [*]N[C@@H](COP(=O)([O-])OCC(C)(C)[C@@H](O)C(=O)NCCC(=O)NCCSC(=O)/C=C/CCCCCCCCC)C([*])=O
- H2O (WATER; mnx:WATER), H2O, charge 0, SMILES [H]O[H]
EC numbers: 2.3.1.85 (fatty-acid synthase system); 2.3.1.86 (fatty-acyl-CoA synthase system); 4.2.1.59 (3-hydroxyacyl-[acyl-carrier-protein] dehydratase)

The same reaction in each source database:
- MetaCyc RXN-9533: a (3R)-3-hydroxydodecanoyl-[acp] => a (2E)-dodec-2-enoyl-[acp] + H2O
- MetaCyc RXN66-632: a (3R)-3-hydroxydodecanoyl-[acp domain within a fatty acid synthase] => a (2E)-dodec-2-enoyl-[acp domain within a fatty acid synthase] + H2O
